malformed, Male reproductive tract
Key event 809, AOP-Wiki

Level of organisation: Individual
Organ: male reproductive system
Component: object male reproductive system (UBERON:0000079), action morphological change
Upstream events: Decrease, circulating testosterone levels
Downstream events: Decrease, Fertility

Part of:
- HMG-CoA reductase inhibition leading to decreased fertility (AOP 124, as key event)